RGS2: pathway-derived functional interactions
Reactome functional interaction network. Organism: Homo sapiens.

RGS2 acts on [activation, same complex, shared input] GNA11, GNA14, GNA15, GNAQ.
RGS2 is acted on by [expression control] STAT3.